RUSC2 (RUN and SH3 domain containing 2)
Signalling relations curated in SPIKE. Organism: Homo sapiens.

Interacts with: DLST (IP) [PMID 16169070]; RAB1A (Y2H) [PMID 15796781]; MAGEC1 (Y2H) [PMID 17145710]; SRPRA (IP) [PMID 16169070]; GOLGA2 [PMID 15796781]; RAB1B [PMID 15796781]